Text mining of the figure suggests these Homo sapiens genes: AHR, VEGFB, TGFA, IFNAR1, SOCS2
Text mining of the figure suggests these Mus musculus genes: Ahr, oh, Tgfa, Ifnar1, Socs2

Caption: Tryptophan affects central nervous system activity. The protective effect of the AhR ligand on CNS autoimmunity is through the IFN-I-AhR-Socs2-NF-κB signaling pathway. Microglia can send signals to astrocytes to mediate the response to the inflammatory in CNS. The microbial metabolites of tryptophan regulate the microglial activation, produce TGFα and VEGF-B, regulate CNS-related diseases, and the transcription in astrocytes through AhR. Microglia derived-TGFα can bind to the ErbB1 in astrocytes to show exert neuroprotective effects. In contrast, VEGF-B production triggers FLT-1 signaling in astrocytes. AhR, aryl hydrocarbon receptor; IFN-I, Type I interferon; Socs2, suppressors of cytokine signaling 2; IFNAR-1, AhR-mediated interferon-α receptor-1; TGFα, transforming growth factor-alpha; VEGF-B, vascular endothelial growth factor B; ErbB1, epidermal growth receptor; FLT-1, endothelial growth factor receptor 1.
Paper: Role of brain-gut-muscle axis in human health and energy homeostasis. Yunju Yin, et al. Front Nutr. 2022;9:947033. PMC9582522, F3
Pathway figure: Brain-gut-muscle axis in human health and energy homeostasis
